# VPS39
Type: protein
Organism: Homo sapiens
Identifier: Q96JC1
Protein name: Vam6/Vps39-like protein

Targets:
1. VPS39 down-regulates the quantity of SMAD3/SMAD4 (complex) by binding. PMID 12941698
2. VPS39 is a component of HOPS tethering complex (complex). PMID 23351085
3. VPS39 down-regulates the activity of SMAD4 by relocalization. PMID 12941698